Reaction: UDP (MNXM1102128) + 4-(N-Acetyl-beta-D-glucosaminyl)-beta-D-mannosyl-R (MNXM739006) = UDP-N-acetyl-alpha-D-glucosamine (MNXM1104529) + beta-D-Mannosyl-R (MNXM736150)
Not balanced or not checked.
Compounds:
- UDP (MNXM1102128; chebi:58223), C9H11N2O12P2, charge -3, SMILES O=C1C=CN([C@@H]2O[C@H](COP(=O)([O-])OP(=O)([O-])[O-])[C@@H](O)[C@H]2O)C(=O)N1
- 4-(N-Acetyl-beta-D-glucosaminyl)-beta-D-mannosyl-R (MNXM739006; keggC:C15544), C14H24NO11*, charge 0, SMILES [*]O[C@@H]1O[C@H](CO)[C@@H](O[C@@H]2O[C@H](CO)[C@@H](O)[C@H](O)[C@H]2NC(C)=O)[C@H](O)[C@@H]1O
- UDP-N-acetyl-alpha-D-glucosamine (MNXM1104529; chebi:57705), C17H25N3O17P2, charge -2, SMILES CC(=O)N[C@H]1[C@@H](OP(=O)([O-])OP(=O)([O-])OC[C@H]2O[C@@H](N3C=CC(=O)NC3=O)[C@H](O)[C@@H]2O)O[C@H](CO)[C@@H](O)[C@@H]1O
- beta-D-Mannosyl-R (MNXM736150; keggC:C04942), C6H11O6*, charge 0, SMILES [*]O[C@@H]1O[C@H](CO)[C@@H](O)[C@H](O)[C@@H]1O

The same reaction in each source database:
- KEGG: UDP-N-acetyl-alpha-D-glucosamine + beta-D-Mannosyl-R <=> UDP + 4-(N-Acetyl-beta-D-glucosaminyl)-beta-D-mannosyl-R

Names: UDP-N-acetyl-D-glucosamine:beta-D-mannosyl-glycoprotein 4-beta-N-acetyl-D-glucosaminyltransferase; beta-1,4-mannosyl-glycoprotein 4-beta-N-acetylglucosaminyltransferase
EC numbers: 2.4.1.144 (beta-1,4-mannosyl-glycoprotein 4-beta-N-acetylglucosaminyltransferase)
Source identifiers: KEGG R07259
MetaNetX MNXR149841
